Compound: 2-Formylglutarate
KEGG compound C16159

[Properties]
* Formula: C6H8O5
* Exact mass: 160.0372
* Mol weight: 160.12

[Reactions]
* 6-Oxo-1,4,5,6-tetrahydronicotinate + 2 H2O <=> 2-Formylglutarate + Ammonia (R07984, EC 3.5.2.18)
* 2-Formylglutarate + NADH + H+ <=> (S)-2-(Hydroxymethyl)glutarate + NAD+ (R07985, EC 1.1.1.291)

[Pathways]
* Nicotinate and nicotinamide metabolism (map00760)
* Microbial metabolism in diverse environments (map01120)

[Cross-references]
* PubChem: 47205469
* ChEBI: 49075
* J-GLOBAL: J2.668.380G
